Pathway: dUMP biosynthesis
Organism: Clostridium tetani (strain Massachusetts / E88)

Class: Pyrimidine metabolism

Sub-pathway: dUMP from dCTP (dUTP route)
Step 2 of 2: Deoxyuridine 5'-triphosphate nucleotidohydrolase, gene dut (CTC_01210), UniProt Q895R1, EC 3.6.1.23
  dUTP + H2O = dUMP + diphosphate + H(+) [RHEA:10248]
  Cofactors: Mg(2+)
  Evidence for the pathway: by sequence model
